Glycine biosynthesis in Thermotoga sp. (strain RQ2)

Class: Amino-acid biosynthesis

Sub-pathway: glycine from L-serine
Step 1 of 1: Serine hydroxymethyltransferase, gene glyA (TRQ2_0207), UniProt B1L7Y6, EC 2.1.2.1
  (6R)-5,10-methylene-5,6,7,8-tetrahydrofolate + glycine + H2O = (6S)-5,6,7,8-tetrahydrofolate + L-serine [RHEA:15481]
  Cofactors: pyridoxal 5'-phosphate
  Location: Cytoplasm
  Evidence for the pathway: by sequence model
